Organism: Homo sapiens

Regulation collected from pathway and interaction resources:
- Signalling regulators without a cited paper, each activates [this gene product]: IFNG [Wang]
- NR3C1 (Glucocorticoid receptor) induces transcription of [this gene product] [ENCODE-proximal, ExTRI, NTNU.Curated; PMID 18440154, 21367534]
- AR (Androgen receptor) regulates transcription of [this gene product] [HTRIdb; PMID 20610535]
- RBPJ (Recombining binding protein suppressor of hairless) induces transcription of [this gene product] [TFactS; PMID 15979417]
- SP1 (Transcription factor Sp1) induces transcription of [this gene product] [ExTRI, NTNU.Curated; PMID 12801640]
- STAT1 (Signal transducer and activator of transcription 1-alpha/beta) induces transcription of [this gene product] [ExTRI, PAZAR, SIGNOR, TRRUST, DoRothEA confidence A; PMID 12645529]
- Small molecules without a cited paper, each acts on [this gene product]: 5743 [CancerDrugsDB]
- Binding partners, no direction known: AHNAK [HINT, IntAct, Lit-BM-17; PMID 23275167, 23415230, 30021884]; ANXA2 [BioGRID, HINT, HPRD, IntAct, Lit-BM-17, SPIKE; PMID 21372205, 18065419, 23275167, 24457100, 33961781, 9886297, 12660155, 2148288, 8898866, 30021884, 14599294, 18434302, 23415230, 26186194, 16189514]; ANXA7 [HPRD, SPIKE; PMID 1533123, 16189514]; BAD [HPRD, Lit-BM-17, SPIKE; PMID 9369453, 16189514]; CCR10 [IntAct, Lit-BM-17; PMID 26941067]; COPS6 [HPRD, SPIKE; PMID 16169070]; CTSB [HPRD, Lit-BM-17, SPIKE; PMID 10777578, 16189514]; KCNK3 [HPRD, Lit-BM-17; PMID 12198146]; [this gene product] [HINT, HPRD, Lit-BM-17; PMID 17254974, 23275167, 23415230, 9886297]; SETDB1 [HPRD, SPIKE; PMID 16169070]

Intercellular roles and location: extracellular, intracellular, ligand, secreted, transmembrane, transmembrane predicted
NetPath pathways: Epidermal growth factor receptor (EGFR)

Target: S100A10
Identifier: P60903
Protein name: Protein S100-A10